Terpenoid backbone biosynthesis in Escherichia coli
Subsystem of Escherichia_coli_MG1655_HMOs (BioModels MODEL2405300001), a genome-scale metabolic model of Escherichia coli. It holds 11 reactions and 12 genes.
The model assigns no subsystems; reactions are grouped by the KEGG pathway of their KEGG reaction, so a group may be only a fragment of its pathway.

reaction | equation | compartment | EC | gene rule | PMID
DXPS: 1-deoxy-D-xylulose 5-phosphate synthase | Glyceraldehyde 3-phosphate + H+ + Pyruvate → CO2 + 1-deoxy-D-xylulose 5-phosphate | cytosol | 2.2.1.7 | NP_414954.1 | -
DXPRIi: 1-deoxy-D-xylulose reductoisomerase | 1-deoxy-D-xylulose 5-phosphate + H+ + NADPH → 2-C-methyl-D-erythritol 4-phosphate + NADP+ | cytosol | 1.1.1.267 | NP_414715.1 | -
MEPCT: 2-C-methyl-D-erythritol 4-phosphate cytidylyltransferase | 2-C-methyl-D-erythritol 4-phosphate + CTP + H+ → 4-(cytidine 5'-diphospho)-2-C-methyl-D-erythritol + Diphosphate | cytosol | 2.7.7.60 | NP_417227.1 | -
CDPMEK: 4-(cytidine 5'-diphospho)-2-C-methyl-D-erythritol kinase | 4-(cytidine 5'-diphospho)-2-C-methyl-D-erythritol + ATP → 2-phospho-4-(cytidine 5'-diphospho)-2-C-methyl-D-erythritol + ADP + H+ | cytosol | 2.7.1.148 | NP_415726.1 | -
MECDPS: 2-C-methyl-D-erythritol 2,4-cyclodiphosphate synthase | 2-phospho-4-(cytidine 5'-diphospho)-2-C-methyl-D-erythritol → 2-C-methyl-D-erythritol 2,4-cyclodiphosphate + CMP | cytosol | 4.6.1.12 | NP_417226.1 | -
IPDDI: Isopentenyl-diphosphate D-isomerase | Isopentenyl diphosphate ⇌ Dimethylallyl diphosphate | cytosol | 5.3.3.2 | NP_416802.1 or NP_417365.1 | -
DMATT: Dimethylallyltranstransferase | Dimethylallyl diphosphate + Isopentenyl diphosphate → Geranyl diphosphate + Diphosphate | cytosol | 2.5.1.1 | NP_414955.1 | -
GRTT: Geranyltranstransferase | Geranyl diphosphate + Isopentenyl diphosphate → Farnesyl diphosphate + Diphosphate | cytosol | 2.5.1.10 | NP_414955.1 | -
OCTDPS: Octaprenyl pyrophosphate synthase | Farnesyl diphosphate + 5 Isopentenyl diphosphate → All-trans-Octaprenyl diphosphate + 5 Diphosphate | cytosol | 2.5.1.90 | NP_417654.1 | -
ACACT1r: Acetyl-CoA C-acetyltransferase | 2 Acetyl-CoA ⇌ Acetoacetyl-CoA + CoA | cytosol | 2.3.1.9 | NP_416728.1 or NP_416844.1 or YP_026272.1 | -
KAT1: 3-ketoacyl-CoA thiolase | Acetoacetyl-CoA + CoA → 2 Acetyl-CoA | cytosol | 2.3.1.9 | NP_416844.1 or YP_026272.1 | -